Putative intracellular cascades activated by cyclic di‐nucleotides
Cyclic di‐nucleotides: new era for small molecules as adjuvants. Rimma Libanova, et al. Microb Biotechnol. 2012 Mar;5(2):168-176. PMC3815777, Figure 2

Putative intracellular cascades activated by cyclic di‐nucleotides. In this schematic representation, TLRs are separated in two major groups, those associated to the membrane and those located in the endosomal compartment. For the sake of clarity, in this scheme there is no discrimination between the different TLR at either the membrane or endosomal compartment (for details in TLRs pathways see review by ). The membrane‐bound TLRs (TLR‐1, TLR‐2/1, TLR‐2/6, TLR‐4 and TLR‐5) detect PAMPs and DAMPs on the cell surface and bind to specific TIR domain containing adapters, such as TRIF, MyD88, TIRAP and TRAM. Other TLRs, such as TLR‐3, TLR‐7 and TLR‐8, are localized in intracellular vesicles and recognize RNA, whereas the intracellular TLR‐9 recognizes DNA. The important players downstream in these signalling cascades are TRAF6, TAK1 and TBK1, which in turn phosphorylates IRF‐3 and IRF‐7, leading to their homo‐dimerization and translocation into the nucleus, where they drive transcription of IFNs. This signalling cascades result in the activation of NF‐κB and MAPK, which in turn are leading to the production of pro‐inflammatory cytokines and type I IFN. On the other hand, TLR‐independent recognition of PAMPs is mediated by the intracellular receptors NLRs (NODs) and RLRs (RIG‐I, MDA‐5) present in the cytosol, which after activation trigger a subset of responses, which are similar to those promoted by TLRs. Exogenous or viral dsRNA is recognized by the RNA helicase RIG‐I (or MDA‐5), and signals through the mitochondrial antiviral signalling adaptor MAVS (also known as IPS‐1), which activates TBK1, thereby leading to phosphorylation of IRF‐3, NF‐κB release, translocation of the transcriptional regulators and gene induction. DNA is sensed by DAI, leading to activation of the same TBK1/IRF pathway as RIG‐I/MDA‐5. The ER‐localized STING protein was shown to be critical for regulating the production of IFN in response to cytoplasmic DNA virus. In vitro and in vivo studies suggest that c‐di‐GMP and c‐di‐AMP are sensed through a cytosolic pathway leading to type I IFN induction. The induction of type I IFNs by c‐di‐nucleotides is dependent on TBK1/IRF‐3 signalling, although it is independent of known cytosolic receptors. The adaptor molecule STING also seems to be required for the type I IFN responses induced by c‐di‐nucleotides. Preliminary studies suggest that the adjuvanticity of c‐di‐GMP relies on activation by IRF‐3/IRF‐7. However, it is still unclear if c‐di‐nucleotides need to reach the cytosol to exert their activity or they are acting via up‐to‐now uncharacterized surface receptors. It is also unknown to which extend the induction of type I IFN is sufficient to explain the complex and pleiotropic adjuvant properties of these molecules. Additional information is also needed, to assert the molecular processes responsible for the observed differences between the biological activities of different c‐di‐nucleotides. Red lines: putative c‐di‐nucleotide driven pathways for which strong experimental evidence exists. Green lines: Presumptive pathway for which preliminary data is available. Black lines: non c‐di‐nucleotide driven pathways.

Automatic matches of the figure's words to Homo sapiens gene names (unchecked): TIRAP, TYK2, TRAF6, MAVS, IRF3, TLR9, TLR7, TLR3
